IFNAR2
Organism: Homo sapiens
Protein name: Interferon alpha/beta receptor 2

Ligands in cell-cell communication lists:
1. IFNB1 (Interferon beta): listed by Baccin 2019 (via LIANA), CellCall (via LIANA), CellTalkDB, ConnectomeDB2025, Guide to Pharmacology (via LIANA), LRdb, NicheNet v1, NicheNet v2, OmniPath ligrecextra, Pavlicev 2017, Qiao 2014, Ramilowski 2015, connectomeDB2020, iTALK; secreted ligand; literature supported; stimulation; PMID 11278538, 10395669, 17174979, 23872679, 30733680, 8181059, 7623815, 23331499
2. IFNA2 (Interferon alpha-2): listed by CellCall (via LIANA), CellTalkDB, ConnectomeDB2025, Guide to Pharmacology (via LIANA), LRdb, NicheNet v1, NicheNet v2, OmniPath ligrecextra, Pavlicev 2017, Qiao 2014, Ramilowski 2015, connectomeDB2020, iTALK; secreted ligand; literature supported; stimulation; PMID 10339405, 11888273, 17174979, 21854986, 21856167, 10984492, 10395669, 20496919, 17001036, 18027911, 8969169, 21819146
3. IFNA5 (Interferon alpha-5): listed by CellCall (via LIANA), CellTalkDB, ConnectomeDB2025, Guide to Pharmacology (via LIANA), LRdb, NicheNet v1, NicheNet v2, OmniPath ligrecextra, Pavlicev 2017, Qiao 2014, Ramilowski 2015, connectomeDB2020, iTALK; secreted ligand; literature supported; stimulation; PMID 10395669, 21856167, 8969169
4. IFNA8 (Interferon alpha-8): listed by CellCall (via LIANA), CellTalkDB, ConnectomeDB2025, Guide to Pharmacology (via LIANA), LRdb, NicheNet v1, NicheNet v2, OmniPath ligrecextra, Pavlicev 2017, Qiao 2014, Ramilowski 2015, connectomeDB2020, iTALK; secreted ligand; literature supported; stimulation; PMID 8969169, 17174979, 21856167, 10395669
5. IFNW1 (Interferon omega-1): listed by CellCall (via LIANA), CellTalkDB, ConnectomeDB2025, Guide to Pharmacology (via LIANA), LRdb, NicheNet v1, NicheNet v2, OmniPath ligrecextra, Pavlicev 2017, Qiao 2014, Ramilowski 2015, connectomeDB2020, iTALK; secreted ligand; literature supported; stimulation; PMID 11278538, 17174979, 21854986
6. IFNA1 (Interferon alpha-1): listed by CellTalkDB, ConnectomeDB2025, Guide to Pharmacology (via LIANA), HPMR (via LIANA), LRdb, NicheNet v1, NicheNet v2, Pavlicev 2017, Qiao 2014, Ramilowski 2015, connectomeDB2020, iTALK; secreted ligand; literature supported; PMID 11698684, 17174979, 21856167
7. IFNA10 (Interferon alpha-10): listed by CellCall (via LIANA), CellTalkDB, ConnectomeDB2025, Guide to Pharmacology (via LIANA), LRdb, NicheNet v1, NicheNet v2, OmniPath ligrecextra, Pavlicev 2017, Ramilowski 2015, connectomeDB2020, iTALK; secreted ligand; literature supported; stimulation; PMID 21856167, 8969169
8. IFNA14 (Interferon alpha-14): listed by CellCall (via LIANA), CellTalkDB, ConnectomeDB2025, Guide to Pharmacology (via LIANA), LRdb, NicheNet v1, NicheNet v2, OmniPath ligrecextra, Pavlicev 2017, Ramilowski 2015, connectomeDB2020, iTALK; secreted ligand; literature supported; stimulation; PMID 21856167, 8969169
9. IFNA16 (Interferon alpha-16): listed by CellCall (via LIANA), CellTalkDB, ConnectomeDB2025, Guide to Pharmacology (via LIANA), LRdb, NicheNet v1, NicheNet v2, OmniPath ligrecextra, Pavlicev 2017, Ramilowski 2015, connectomeDB2020, iTALK; secreted ligand; literature supported; stimulation; PMID 21856167, 8969169
10. IFNA17 (Interferon alpha-17): listed by CellCall (via LIANA), CellTalkDB, ConnectomeDB2025, Guide to Pharmacology (via LIANA), LRdb, NicheNet v1, NicheNet v2, OmniPath ligrecextra, Pavlicev 2017, Ramilowski 2015, connectomeDB2020, iTALK; secreted ligand; literature supported; stimulation; PMID 21856167, 8969169, 7623815
11. IFNA21 (Interferon alpha-21): listed by CellCall (via LIANA), CellTalkDB, ConnectomeDB2025, Guide to Pharmacology (via LIANA), LRdb, NicheNet v1, NicheNet v2, OmniPath ligrecextra, Pavlicev 2017, Ramilowski 2015, connectomeDB2020, iTALK; secreted ligand; literature supported; stimulation; PMID 21856167, 17174979, 8969169
12. IFNA4 (Interferon alpha-4): listed by CellCall (via LIANA), CellTalkDB, ConnectomeDB2025, Guide to Pharmacology (via LIANA), LRdb, NicheNet v1, NicheNet v2, OmniPath ligrecextra, Pavlicev 2017, Ramilowski 2015, connectomeDB2020, iTALK; secreted ligand; literature supported; stimulation; PMID 21856167, 8969169
13. IFNA6 (Interferon alpha-6): listed by CellCall (via LIANA), CellTalkDB, ConnectomeDB2025, Guide to Pharmacology (via LIANA), LRdb, NicheNet v1, NicheNet v2, OmniPath ligrecextra, Pavlicev 2017, Ramilowski 2015, connectomeDB2020, iTALK; secreted ligand; literature supported; stimulation; PMID 21856167, 8969169
14. IFNA7 (Interferon alpha-7): listed by CellCall (via LIANA), CellTalkDB, ConnectomeDB2025, Guide to Pharmacology (via LIANA), LRdb, NicheNet v1, NicheNet v2, OmniPath ligrecextra, Pavlicev 2017, Ramilowski 2015, connectomeDB2020, iTALK; secreted ligand; literature supported; stimulation; PMID 21856167, 8969169
15. IFNA13 (Interferon alpha-13): listed by CellTalkDB, NicheNet v1, NicheNet v2, OmniPath ligrecextra, Pavlicev 2017, Ramilowski 2015, connectomeDB2020, iTALK; secreted ligand; literature supported; stimulation; PMID 21856167, 11278538, 11698684, 8969169, 8181059, 10395669, 23331499
16. IFNE (Interferon epsilon): listed by CellCall (via LIANA), CellTalkDB, ConnectomeDB2025, LRdb, NicheNet v1, NicheNet v2, OmniPath ligrecextra, connectomeDB2020; secreted ligand; inferred from the human pair; stimulation; PMID 32196115, 22410872, 23449591
17. IFNK (Interferon kappa): listed by CellCall (via LIANA), ConnectomeDB2025, Guide to Pharmacology (via LIANA), NicheNet v1, NicheNet v2, OmniPath ligrecextra, connectomeDB2020; secreted ligand; stimulation; PMID 22410872, 30171073, 17208301, 23331499
18. IL10 (Interleukin-10): listed by NicheNet v1, Qiao 2014; predicted
19. IL22 (Interleukin-22): listed by NicheNet v1, Qiao 2014; predicted
20. IL36G (Interleukin-36 gamma): listed by LIANA consensus, NicheNet v2
21. Chloride ion: listed by MetaLinksDB; metabolite binding; score 818
22. IFNA1;: listed by CellCall (via LIANA)
23. JAK1 (Tyrosine-protein kinase JAK1): listed by Cellinker (via LIANA)
24. PIK3CA (Phosphatidylinositol 4,5-bisphosphate 3-kinase catalytic subunit alpha isoform): listed by Cellinker (via LIANA)
25. TYK2 (Non-receptor tyrosine-protein kinase TYK2): listed by Cellinker (via LIANA)